Organism: Bordetella bronchiseptica (strain ATCC BAA-588 / NCTC 13252 / RB50) (Alcaligenes bronchisepticus)

Sub-pathway: (S)-tetrahydrodipicolinate from L-aspartate
Step 4 of 4: 4-hydroxy-tetrahydrodipicolinate reductase, gene dapB (BB3944), UniProt Q7WGH5, EC 1.17.1.8
  (S)-2,3,4,5-tetrahydrodipicolinate + NAD(+) + H2O = (2S,4S)-4-hydroxy-2,3,4,5-tetrahydrodipicolinate + NADH + H(+) [RHEA:35323]
  (S)-2,3,4,5-tetrahydrodipicolinate + NADP(+) + H2O = (2S,4S)-4-hydroxy-2,3,4,5-tetrahydrodipicolinate + NADPH + H(+) [RHEA:35331]
  Location: Cytoplasm
  Function: Catalyzes the conversion of 4-hydroxy-tetrahydrodipicolinate (HTPA) to tetrahydrodipicolinate.
  Evidence for the pathway: by sequence model

Sub-pathway: LL-2,6-diaminopimelate from (S)-tetrahydrodipicolinate (succinylase route)
Step 1 of 3: 2,3,4,5-tetrahydropyridine-2,6-dicarboxylate N-succinyltransferase, gene dapD (BB2183), UniProt P0A4U9, EC 2.3.1.117
  (S)-2,3,4,5-tetrahydrodipicolinate + succinyl-CoA + H2O = (S)-2-succinylamino-6-oxoheptanedioate + CoA [RHEA:17325]
  Location: Cytoplasm
  Evidence for the pathway: by sequence model
Step 3 of 3: Succinyl-diaminopimelate desuccinylase, gene dapE (BB2182), UniProt Q7WKC6, EC 3.5.1.18
  N-succinyl-(2S,6S)-2,6-diaminopimelate + H2O = (2S,6S)-2,6-diaminopimelate + succinate [RHEA:22608]
  Cofactors: Zn(2+), Co(2+)
  Function: Catalyzes the hydrolysis of N-succinyl-L,L-diaminopimelic acid (SDAP), forming succinate and LL-2,6-diaminopimelate (DAP), an intermediate involved in the bacterial biosynthesis of lysine and meso-diaminopimelic acid, an essential component of bacterial cell walls.
  Evidence for the pathway: by sequence model

Pathway: L-lysine biosynthesis via DAP pathway (amino-acid biosynthesis) in Bordetella bronchiseptica (strain ATCC BAA-588 / NCTC 13252 / RB50) (Alcaligenes bronchisepticus).
